Pathway figure: Suppression of WNT2 in signaling pathway
Paper: Long non-coding RNA LINC00968 attenuates drug resistance of breast cancer cells through inhibiting the Wnt2/β-catenin signaling pathway by regulating WNT2. Dian-Hui Xiu, et al. J Exp Clin Cancer Res. 2019;38:94. PMC6385430, Fig. 8
Candidate Homo sapiens genes, from OCR of the figure and alias matching: LINC00968, WNT2, LRP5, CTNNB1, BAX, GSK3B

Caption: LINC00968 was lowly expressed, whereas WNT2 was highly expressed in breast cancer tissues and cells. LINC00968 targeted and negatively regulated WNT2 via the transcriptional repressor HEY1. Overexpressed LINC00968 reduced drug resistance, migration, invasion and epithelial-mesenchymal transition of breast cancer cells through inhibiting the activation of the Wnt2/β-catenin signaling pathway via suppression of WNT2
